WFDC5 (Homo sapiens): relations recorded in Comparative Toxicogenomics Database
Gene-to-gene relations here were derived automatically, often by joining two papers through a shared chemical. They need not mean that one gene acts on the other.

WFDC5 is affected by Arsenic [PMID 32525701]; CGP 52608 [PMID 28238834]; Lactic Acid [PMID 30851411]; benzo[a]pyrene [PMID 27901495]; ethyl methanesulfonate [PMID 23649840]; folic acid [PMID 21867686]; formaldehyde [PMID 23649840]; silicon dioxide [PMID 25895662]; zoledronic acid [PMID 24714768].
WFDC5 is in a complex with RORA.